M-box regulon
Bacillus subtilis 168, SubtiWiki

Targets (1):
- mgtE (BSU_13300), primary magnesium transporter: termination/antitermination
